tyrphostin AG825
Danio rerio, Comparative Toxicogenomics Database, MeSH C098214

Tyrphostin AG825 results in decreased expression of mRNA:
- mbpa (PMID 24262764)

Effects on cell and tissue processes:
- tyrphostin AG825 results in decreased blood circulation, in Blood Vessels (PMID 24262764)
